Mechanisms for the inhibition of SMAD2/SMAD3 and the activation of TET1 signaling by MSTN mutation
MSTN Mutant Promotes Myogenic Differentiation by Increasing Demethylase TET1 Expression via the SMAD2/SMAD3 Pathway. Li Gao, et al. Int J Biol Sci. 2020;16(8):1324-1334. PMC7085230, Figure 7

Schematic of mechanisms for the inhibition of SMAD2/SMAD3 and the activation of TET1 signaling by MSTN mutation. In the wild type model (left), MSTN combined with ActRIIB, followed by the combination of the complex with type I receptor, the activation of the GS region (Ser/Thr) of the receptor, and the transmission of the MSTN signal. The activated MSTN signal then combined and phosphorylated SMAD2/SMAD3, whereby pSMAD2/SMAD3 was activated and combined with SMAD4. This complex entered the nucleus to combine with the promoter of demethylase TET1, and inhibited the activity of TET1 promoter. In the MSTN mutant model (the right), the MSTN mutant decreased the binding between pSMAD2/SMAD3 and the promoter of TET1 and enhanced TET1 expression, which increased the demethylation of myogenesis-specific genes, including PAX3, PAX7, MyoD, and MyoG.

Candidate Homo sapiens genes, from OCR of the figure and alias matching: MSTN, SMAD4, MYF5, MYOG
